4-(5-benzo(1,3)dioxol-5-yl-4-pyridin-2-yl-1H-imidazol-2-yl)benzamide (part 25 of 119)
Homo sapiens, Comparative Toxicogenomics Database, MeSH C459179

- [NOG protein co-treated with Valproic Acid co-treated with dorsomorphin co-treated with 4-(5-benzo(1,3)dioxol-5-yl-4-pyridin-2-yl-1H-imidazol-2-yl)benzamide] results in increased expression of DCAF12L1 mRNA (PMID 27188386)
- [NOG protein co-treated with Mercuric Chloride co-treated with dorsomorphin co-treated with 4-(5-benzo(1,3)dioxol-5-yl-4-pyridin-2-yl-1H-imidazol-2-yl)benzamide] results in increased expression of DCAF12L2 mRNA (PMID 27188386)
- [NOG protein co-treated with Panobinostat co-treated with dorsomorphin co-treated with 4-(5-benzo(1,3)dioxol-5-yl-4-pyridin-2-yl-1H-imidazol-2-yl)benzamide] results in decreased expression of DCAF12L2 mRNA (PMID 27188386)
- [NOG protein co-treated with Phenylmercuric Acetate co-treated with dorsomorphin co-treated with 4-(5-benzo(1,3)dioxol-5-yl-4-pyridin-2-yl-1H-imidazol-2-yl)benzamide] results in decreased expression of DCAF15 mRNA (PMID 27188386)
- [NOG protein co-treated with Phenylmercuric Acetate co-treated with dorsomorphin co-treated with 4-(5-benzo(1,3)dioxol-5-yl-4-pyridin-2-yl-1H-imidazol-2-yl)benzamide] results in decreased expression of DCAF16 mRNA (PMID 27188386)
- [NOG protein co-treated with trichostatin A co-treated with dorsomorphin co-treated with 4-(5-benzo(1,3)dioxol-5-yl-4-pyridin-2-yl-1H-imidazol-2-yl)benzamide] results in decreased expression of DCAF16 mRNA (PMID 27188386)
- [NOG protein co-treated with Valproic Acid co-treated with dorsomorphin co-treated with 4-(5-benzo(1,3)dioxol-5-yl-4-pyridin-2-yl-1H-imidazol-2-yl)benzamide] results in decreased expression of DCAF16 mRNA (PMID 27188386)
- [NOG protein co-treated with Phenylmercuric Acetate co-treated with dorsomorphin co-treated with 4-(5-benzo(1,3)dioxol-5-yl-4-pyridin-2-yl-1H-imidazol-2-yl)benzamide] results in decreased expression of DCAF17 mRNA (PMID 27188386)
- [NOG protein co-treated with entinostat co-treated with dorsomorphin co-treated with 4-(5-benzo(1,3)dioxol-5-yl-4-pyridin-2-yl-1H-imidazol-2-yl)benzamide] results in increased expression of DCAF4 mRNA (PMID 27188386)
- [NOG protein co-treated with Panobinostat co-treated with dorsomorphin co-treated with 4-(5-benzo(1,3)dioxol-5-yl-4-pyridin-2-yl-1H-imidazol-2-yl)benzamide] results in increased expression of DCAF4 mRNA (PMID 27188386)
- [NOG protein co-treated with trichostatin A co-treated with dorsomorphin co-treated with 4-(5-benzo(1,3)dioxol-5-yl-4-pyridin-2-yl-1H-imidazol-2-yl)benzamide] results in increased expression of DCAF4 mRNA (PMID 27188386)
- [NOG protein co-treated with Valproic Acid co-treated with dorsomorphin co-treated with 4-(5-benzo(1,3)dioxol-5-yl-4-pyridin-2-yl-1H-imidazol-2-yl)benzamide] results in increased expression of DCAF4 mRNA (PMID 27188386)
- [NOG protein co-treated with Phenylmercuric Acetate co-treated with dorsomorphin co-treated with 4-(5-benzo(1,3)dioxol-5-yl-4-pyridin-2-yl-1H-imidazol-2-yl)benzamide] results in increased expression of DCAF6 mRNA (PMID 27188386)
- [LDN 193189 co-treated with 4-(5-benzo(1,3)dioxol-5-yl-4-pyridin-2-yl-1H-imidazol-2-yl)benzamide co-treated with FGF2 protein] results in increased expression of DCAF7 protein (PMID 37664457)
- [NOG protein co-treated with trichostatin A co-treated with dorsomorphin co-treated with 4-(5-benzo(1,3)dioxol-5-yl-4-pyridin-2-yl-1H-imidazol-2-yl)benzamide] results in decreased expression of DCAF7 mRNA (PMID 27188386)
- [NOG protein co-treated with Valproic Acid co-treated with dorsomorphin co-treated with 4-(5-benzo(1,3)dioxol-5-yl-4-pyridin-2-yl-1H-imidazol-2-yl)benzamide] results in decreased expression of DCAF8 mRNA (PMID 27188386)
- [NOG protein co-treated with Phenylmercuric Acetate co-treated with dorsomorphin co-treated with 4-(5-benzo(1,3)dioxol-5-yl-4-pyridin-2-yl-1H-imidazol-2-yl)benzamide] results in increased expression of DCBLD1 mRNA (PMID 27188386)
- [NOG protein co-treated with trichostatin A co-treated with dorsomorphin co-treated with 4-(5-benzo(1,3)dioxol-5-yl-4-pyridin-2-yl-1H-imidazol-2-yl)benzamide] results in increased expression of DCBLD1 mRNA (PMID 27188386)
- [NOG protein co-treated with Valproic Acid co-treated with dorsomorphin co-treated with 4-(5-benzo(1,3)dioxol-5-yl-4-pyridin-2-yl-1H-imidazol-2-yl)benzamide] results in increased expression of DCBLD1 mRNA (PMID 27188386)
- [NOG protein co-treated with trichostatin A co-treated with dorsomorphin co-treated with 4-(5-benzo(1,3)dioxol-5-yl-4-pyridin-2-yl-1H-imidazol-2-yl)benzamide] results in decreased expression of DCBLD2 mRNA (PMID 27188386)
- [LDN 193189 co-treated with 4-(5-benzo(1,3)dioxol-5-yl-4-pyridin-2-yl-1H-imidazol-2-yl)benzamide co-treated with EGF protein co-treated with FGF2 protein] results in increased expression of DCC mRNA (PMID 34480604)
- [NOG protein co-treated with belinostat co-treated with dorsomorphin co-treated with 4-(5-benzo(1,3)dioxol-5-yl-4-pyridin-2-yl-1H-imidazol-2-yl)benzamide] results in increased expression of DCC mRNA (PMID 27188386)
- [NOG protein co-treated with entinostat co-treated with dorsomorphin co-treated with 4-(5-benzo(1,3)dioxol-5-yl-4-pyridin-2-yl-1H-imidazol-2-yl)benzamide] results in increased expression of DCC mRNA (PMID 27188386)
- [NOG protein co-treated with Panobinostat co-treated with dorsomorphin co-treated with 4-(5-benzo(1,3)dioxol-5-yl-4-pyridin-2-yl-1H-imidazol-2-yl)benzamide] results in increased expression of DCC mRNA (PMID 27188386)
- [NOG protein co-treated with Phenylmercuric Acetate co-treated with dorsomorphin co-treated with 4-(5-benzo(1,3)dioxol-5-yl-4-pyridin-2-yl-1H-imidazol-2-yl)benzamide] results in increased expression of DCC mRNA (PMID 27188386)
- [NOG protein co-treated with trichostatin A co-treated with dorsomorphin co-treated with 4-(5-benzo(1,3)dioxol-5-yl-4-pyridin-2-yl-1H-imidazol-2-yl)benzamide] results in increased expression of DCC mRNA (PMID 27188386)
- [NOG protein co-treated with Valproic Acid co-treated with dorsomorphin co-treated with 4-(5-benzo(1,3)dioxol-5-yl-4-pyridin-2-yl-1H-imidazol-2-yl)benzamide] results in increased expression of DCC mRNA (PMID 27188386)
- [NOG protein co-treated with Vorinostat co-treated with dorsomorphin co-treated with 4-(5-benzo(1,3)dioxol-5-yl-4-pyridin-2-yl-1H-imidazol-2-yl)benzamide] results in increased expression of DCC mRNA (PMID 27188386)
- [NOG protein co-treated with Valproic Acid co-treated with dorsomorphin co-treated with 4-(5-benzo(1,3)dioxol-5-yl-4-pyridin-2-yl-1H-imidazol-2-yl)benzamide] results in increased expression of DCDC1 mRNA (PMID 27188386)
- [NOG protein co-treated with Phenylmercuric Acetate co-treated with dorsomorphin co-treated with 4-(5-benzo(1,3)dioxol-5-yl-4-pyridin-2-yl-1H-imidazol-2-yl)benzamide] results in decreased expression of DCHS1 mRNA (PMID 27188386)
- [NOG protein co-treated with trichostatin A co-treated with dorsomorphin co-treated with 4-(5-benzo(1,3)dioxol-5-yl-4-pyridin-2-yl-1H-imidazol-2-yl)benzamide] results in decreased expression of DCK mRNA (PMID 27188386)
- [NOG protein co-treated with entinostat co-treated with dorsomorphin co-treated with 4-(5-benzo(1,3)dioxol-5-yl-4-pyridin-2-yl-1H-imidazol-2-yl)benzamide] results in increased expression of DCLK1 mRNA (PMID 27188386)
- [NOG protein co-treated with methylmercuric chloride co-treated with dorsomorphin co-treated with 4-(5-benzo(1,3)dioxol-5-yl-4-pyridin-2-yl-1H-imidazol-2-yl)benzamide] results in increased expression of DCLK1 mRNA (PMID 27188386)
- [NOG protein co-treated with Panobinostat co-treated with dorsomorphin co-treated with 4-(5-benzo(1,3)dioxol-5-yl-4-pyridin-2-yl-1H-imidazol-2-yl)benzamide] results in increased expression of DCLK1 mRNA (PMID 27188386)
- [NOG protein co-treated with Valproic Acid co-treated with dorsomorphin co-treated with 4-(5-benzo(1,3)dioxol-5-yl-4-pyridin-2-yl-1H-imidazol-2-yl)benzamide] results in increased expression of DCLK1 mRNA (PMID 27188386)
- [NOG protein co-treated with entinostat co-treated with dorsomorphin co-treated with 4-(5-benzo(1,3)dioxol-5-yl-4-pyridin-2-yl-1H-imidazol-2-yl)benzamide] results in decreased expression of DCLK2 mRNA (PMID 27188386)
- [NOG protein co-treated with mercuric bromide co-treated with dorsomorphin co-treated with 4-(5-benzo(1,3)dioxol-5-yl-4-pyridin-2-yl-1H-imidazol-2-yl)benzamide] results in decreased expression of DCLK2 mRNA (PMID 27188386)
- [NOG protein co-treated with Panobinostat co-treated with dorsomorphin co-treated with 4-(5-benzo(1,3)dioxol-5-yl-4-pyridin-2-yl-1H-imidazol-2-yl)benzamide] results in decreased expression of DCLK2 mRNA (PMID 27188386)
- [NOG protein co-treated with Phenylmercuric Acetate co-treated with dorsomorphin co-treated with 4-(5-benzo(1,3)dioxol-5-yl-4-pyridin-2-yl-1H-imidazol-2-yl)benzamide] results in decreased expression of DCLK2 mRNA (PMID 27188386)
- [NOG protein co-treated with Valproic Acid co-treated with dorsomorphin co-treated with 4-(5-benzo(1,3)dioxol-5-yl-4-pyridin-2-yl-1H-imidazol-2-yl)benzamide] results in decreased expression of DCLK2 mRNA (PMID 27188386)
- [LDN 193189 co-treated with 4-(5-benzo(1,3)dioxol-5-yl-4-pyridin-2-yl-1H-imidazol-2-yl)benzamide co-treated with EGF protein co-treated with FGF2 protein] results in increased expression of DCN mRNA (PMID 34480604)
- [NOG protein co-treated with Valproic Acid co-treated with dorsomorphin co-treated with 4-(5-benzo(1,3)dioxol-5-yl-4-pyridin-2-yl-1H-imidazol-2-yl)benzamide] results in increased expression of DCN mRNA (PMID 27188386)
- [LDN 193189 co-treated with 4-(5-benzo(1,3)dioxol-5-yl-4-pyridin-2-yl-1H-imidazol-2-yl)benzamide co-treated with FGF2 protein] results in increased expression of DCPS protein (PMID 37664457)
- [LDN 193189 co-treated with 4-(5-benzo(1,3)dioxol-5-yl-4-pyridin-2-yl-1H-imidazol-2-yl)benzamide co-treated with FGF2 protein] results in increased expression of DCTN1 protein (PMID 37664457)
- [LDN 193189 co-treated with 4-(5-benzo(1,3)dioxol-5-yl-4-pyridin-2-yl-1H-imidazol-2-yl)benzamide co-treated with FGF2 protein] results in increased expression of DCTN2 protein (PMID 37664457)
- [LDN 193189 co-treated with 4-(5-benzo(1,3)dioxol-5-yl-4-pyridin-2-yl-1H-imidazol-2-yl)benzamide co-treated with FGF2 protein] results in increased expression of DCTN4 protein (PMID 37664457)
- [NOG protein co-treated with Valproic Acid co-treated with dorsomorphin co-treated with 4-(5-benzo(1,3)dioxol-5-yl-4-pyridin-2-yl-1H-imidazol-2-yl)benzamide] results in increased expression of DCTN5 mRNA (PMID 27188386)
- [NOG protein co-treated with Valproic Acid co-treated with dorsomorphin co-treated with 4-(5-benzo(1,3)dioxol-5-yl-4-pyridin-2-yl-1H-imidazol-2-yl)benzamide] results in increased expression of DCTPP1 mRNA (PMID 27188386)
- [LDN 193189 co-treated with 4-(5-benzo(1,3)dioxol-5-yl-4-pyridin-2-yl-1H-imidazol-2-yl)benzamide co-treated with FGF2 protein] results in increased expression of DCUN1D1 protein (PMID 37664457)
- [NOG protein co-treated with Panobinostat co-treated with dorsomorphin co-treated with 4-(5-benzo(1,3)dioxol-5-yl-4-pyridin-2-yl-1H-imidazol-2-yl)benzamide] results in decreased expression of DCUN1D4 mRNA (PMID 27188386)
- [NOG protein co-treated with Phenylmercuric Acetate co-treated with dorsomorphin co-treated with 4-(5-benzo(1,3)dioxol-5-yl-4-pyridin-2-yl-1H-imidazol-2-yl)benzamide] results in decreased expression of DCUN1D4 mRNA (PMID 27188386)
- [NOG protein co-treated with trichostatin A co-treated with dorsomorphin co-treated with 4-(5-benzo(1,3)dioxol-5-yl-4-pyridin-2-yl-1H-imidazol-2-yl)benzamide] results in decreased expression of DCUN1D4 mRNA (PMID 27188386)
- [NOG protein co-treated with Valproic Acid co-treated with dorsomorphin co-treated with 4-(5-benzo(1,3)dioxol-5-yl-4-pyridin-2-yl-1H-imidazol-2-yl)benzamide] results in decreased expression of DCUN1D4 mRNA (PMID 27188386)
- [LDN 193189 co-treated with 4-(5-benzo(1,3)dioxol-5-yl-4-pyridin-2-yl-1H-imidazol-2-yl)benzamide co-treated with EGF protein co-treated with FGF2 protein] results in increased expression of DCX mRNA (PMID 34480604)
- [LDN 193189 co-treated with 4-(5-benzo(1,3)dioxol-5-yl-4-pyridin-2-yl-1H-imidazol-2-yl)benzamide co-treated with FGF2 protein] results in increased expression of DCX protein (PMID 37664457)
- [NOG protein co-treated with mercuric bromide co-treated with dorsomorphin co-treated with 4-(5-benzo(1,3)dioxol-5-yl-4-pyridin-2-yl-1H-imidazol-2-yl)benzamide] results in decreased expression of DCX mRNA (PMID 27188386)
- [NOG protein co-treated with p-Chloromercuribenzoic Acid co-treated with dorsomorphin co-treated with 4-(5-benzo(1,3)dioxol-5-yl-4-pyridin-2-yl-1H-imidazol-2-yl)benzamide] results in decreased expression of DCX mRNA (PMID 27188386)
- [NOG protein co-treated with Phenylmercuric Acetate co-treated with dorsomorphin co-treated with 4-(5-benzo(1,3)dioxol-5-yl-4-pyridin-2-yl-1H-imidazol-2-yl)benzamide] results in decreased expression of DCX mRNA (PMID 27188386)
- [NOG protein co-treated with Valproic Acid co-treated with dorsomorphin co-treated with 4-(5-benzo(1,3)dioxol-5-yl-4-pyridin-2-yl-1H-imidazol-2-yl)benzamide] results in increased expression of DCX mRNA (PMID 27188386)
- [LDN 193189 co-treated with 4-(5-benzo(1,3)dioxol-5-yl-4-pyridin-2-yl-1H-imidazol-2-yl)benzamide co-treated with FGF2 protein] results in increased expression of DCXR protein (PMID 37664457)
- [NOG protein co-treated with entinostat co-treated with dorsomorphin co-treated with 4-(5-benzo(1,3)dioxol-5-yl-4-pyridin-2-yl-1H-imidazol-2-yl)benzamide] results in increased expression of DCXR mRNA (PMID 27188386)
- [NOG protein co-treated with Valproic Acid co-treated with dorsomorphin co-treated with 4-(5-benzo(1,3)dioxol-5-yl-4-pyridin-2-yl-1H-imidazol-2-yl)benzamide] results in increased expression of DCXR mRNA (PMID 27188386)
- [NOG protein co-treated with Phenylmercuric Acetate co-treated with dorsomorphin co-treated with 4-(5-benzo(1,3)dioxol-5-yl-4-pyridin-2-yl-1H-imidazol-2-yl)benzamide] results in increased expression of DDA1 mRNA (PMID 27188386)
- [LDN 193189 co-treated with 4-(5-benzo(1,3)dioxol-5-yl-4-pyridin-2-yl-1H-imidazol-2-yl)benzamide co-treated with FGF2 protein] results in increased expression of DDAH1 protein (PMID 37664457)
- [NOG protein co-treated with Phenylmercuric Acetate co-treated with dorsomorphin co-treated with 4-(5-benzo(1,3)dioxol-5-yl-4-pyridin-2-yl-1H-imidazol-2-yl)benzamide] results in increased expression of DDAH1 mRNA (PMID 27188386)
- [NOG protein co-treated with trichostatin A co-treated with dorsomorphin co-treated with 4-(5-benzo(1,3)dioxol-5-yl-4-pyridin-2-yl-1H-imidazol-2-yl)benzamide] results in decreased expression of DDAH1 mRNA (PMID 27188386)
- [LDN 193189 co-treated with 4-(5-benzo(1,3)dioxol-5-yl-4-pyridin-2-yl-1H-imidazol-2-yl)benzamide co-treated with FGF2 protein] results in increased expression of DDAH2 protein (PMID 37664457)
- [NOG protein co-treated with entinostat co-treated with dorsomorphin co-treated with 4-(5-benzo(1,3)dioxol-5-yl-4-pyridin-2-yl-1H-imidazol-2-yl)benzamide] results in decreased expression of DDAH2 mRNA (PMID 27188386)
- [NOG protein co-treated with trichostatin A co-treated with dorsomorphin co-treated with 4-(5-benzo(1,3)dioxol-5-yl-4-pyridin-2-yl-1H-imidazol-2-yl)benzamide] results in decreased expression of DDAH2 mRNA (PMID 27188386)
- [NOG protein co-treated with Valproic Acid co-treated with dorsomorphin co-treated with 4-(5-benzo(1,3)dioxol-5-yl-4-pyridin-2-yl-1H-imidazol-2-yl)benzamide] results in decreased expression of DDAH2 mRNA (PMID 27188386)
- [NOG protein co-treated with trichostatin A co-treated with dorsomorphin co-treated with 4-(5-benzo(1,3)dioxol-5-yl-4-pyridin-2-yl-1H-imidazol-2-yl)benzamide] results in decreased expression of DDB2 mRNA (PMID 27188386)
- [NOG protein co-treated with Valproic Acid co-treated with dorsomorphin co-treated with 4-(5-benzo(1,3)dioxol-5-yl-4-pyridin-2-yl-1H-imidazol-2-yl)benzamide] results in increased expression of DDHD1 mRNA (PMID 27188386)
- [NOG protein co-treated with mercuric bromide co-treated with dorsomorphin co-treated with 4-(5-benzo(1,3)dioxol-5-yl-4-pyridin-2-yl-1H-imidazol-2-yl)benzamide] results in increased expression of DDIT3 mRNA (PMID 27188386)
- [NOG protein co-treated with p-Chloromercuribenzoic Acid co-treated with dorsomorphin co-treated with 4-(5-benzo(1,3)dioxol-5-yl-4-pyridin-2-yl-1H-imidazol-2-yl)benzamide] results in increased expression of DDIT3 mRNA (PMID 27188386)
- [NOG protein co-treated with Phenylmercuric Acetate co-treated with dorsomorphin co-treated with 4-(5-benzo(1,3)dioxol-5-yl-4-pyridin-2-yl-1H-imidazol-2-yl)benzamide] results in increased expression of DDIT3 mRNA (PMID 27188386)
- [NOG protein co-treated with trichostatin A co-treated with dorsomorphin co-treated with 4-(5-benzo(1,3)dioxol-5-yl-4-pyridin-2-yl-1H-imidazol-2-yl)benzamide] results in increased expression of DDIT4 mRNA (PMID 27188386)
- [NOG protein co-treated with Valproic Acid co-treated with dorsomorphin co-treated with 4-(5-benzo(1,3)dioxol-5-yl-4-pyridin-2-yl-1H-imidazol-2-yl)benzamide] results in increased expression of DDIT4 mRNA (PMID 27188386)
- [NOG protein co-treated with entinostat co-treated with dorsomorphin co-treated with 4-(5-benzo(1,3)dioxol-5-yl-4-pyridin-2-yl-1H-imidazol-2-yl)benzamide] results in decreased expression of DDIT4L mRNA (PMID 27188386)
- [NOG protein co-treated with p-Chloromercuribenzoic Acid co-treated with dorsomorphin co-treated with 4-(5-benzo(1,3)dioxol-5-yl-4-pyridin-2-yl-1H-imidazol-2-yl)benzamide] results in decreased expression of DDIT4L mRNA (PMID 27188386)
- [NOG protein co-treated with Phenylmercuric Acetate co-treated with dorsomorphin co-treated with 4-(5-benzo(1,3)dioxol-5-yl-4-pyridin-2-yl-1H-imidazol-2-yl)benzamide] results in decreased expression of DDIT4L mRNA (PMID 27188386)
- [NOG protein co-treated with trichostatin A co-treated with dorsomorphin co-treated with 4-(5-benzo(1,3)dioxol-5-yl-4-pyridin-2-yl-1H-imidazol-2-yl)benzamide] results in decreased expression of DDIT4L mRNA (PMID 27188386)
- [NOG protein co-treated with Valproic Acid co-treated with dorsomorphin co-treated with 4-(5-benzo(1,3)dioxol-5-yl-4-pyridin-2-yl-1H-imidazol-2-yl)benzamide] results in decreased expression of DDIT4L mRNA (PMID 27188386)
- [LDN 193189 co-treated with 4-(5-benzo(1,3)dioxol-5-yl-4-pyridin-2-yl-1H-imidazol-2-yl)benzamide co-treated with FGF2 protein] results in decreased expression of DDOST protein (PMID 37664457)
- [NOG protein co-treated with trichostatin A co-treated with dorsomorphin co-treated with 4-(5-benzo(1,3)dioxol-5-yl-4-pyridin-2-yl-1H-imidazol-2-yl)benzamide] results in decreased expression of DDR1 mRNA (PMID 27188386)
- [NOG protein co-treated with Valproic Acid co-treated with dorsomorphin co-treated with 4-(5-benzo(1,3)dioxol-5-yl-4-pyridin-2-yl-1H-imidazol-2-yl)benzamide] results in decreased expression of DDR1 mRNA (PMID 27188386)
- [NOG protein co-treated with mercuric bromide co-treated with dorsomorphin co-treated with 4-(5-benzo(1,3)dioxol-5-yl-4-pyridin-2-yl-1H-imidazol-2-yl)benzamide] results in increased expression of DDR2 mRNA (PMID 27188386)
- [NOG protein co-treated with p-Chloromercuribenzoic Acid co-treated with dorsomorphin co-treated with 4-(5-benzo(1,3)dioxol-5-yl-4-pyridin-2-yl-1H-imidazol-2-yl)benzamide] results in increased expression of DDR2 mRNA (PMID 27188386)
- [NOG protein co-treated with Phenylmercuric Acetate co-treated with dorsomorphin co-treated with 4-(5-benzo(1,3)dioxol-5-yl-4-pyridin-2-yl-1H-imidazol-2-yl)benzamide] results in increased expression of DDR2 mRNA (PMID 27188386)
- [LDN 193189 co-treated with 4-(5-benzo(1,3)dioxol-5-yl-4-pyridin-2-yl-1H-imidazol-2-yl)benzamide co-treated with FGF2 protein] results in increased expression of DDX1 protein (PMID 37664457)
- [LDN 193189 co-treated with 4-(5-benzo(1,3)dioxol-5-yl-4-pyridin-2-yl-1H-imidazol-2-yl)benzamide co-treated with FGF2 protein] results in increased expression of DDX17 protein (PMID 37664457)
- [NOG protein co-treated with trichostatin A co-treated with dorsomorphin co-treated with 4-(5-benzo(1,3)dioxol-5-yl-4-pyridin-2-yl-1H-imidazol-2-yl)benzamide] results in decreased expression of DDX17 mRNA (PMID 27188386)
- [NOG protein co-treated with Valproic Acid co-treated with dorsomorphin co-treated with 4-(5-benzo(1,3)dioxol-5-yl-4-pyridin-2-yl-1H-imidazol-2-yl)benzamide] results in decreased expression of DDX17 mRNA (PMID 27188386)
- [LDN 193189 co-treated with 4-(5-benzo(1,3)dioxol-5-yl-4-pyridin-2-yl-1H-imidazol-2-yl)benzamide co-treated with FGF2 protein] results in decreased expression of DDX18 protein (PMID 37664457)
- [LDN 193189 co-treated with 4-(5-benzo(1,3)dioxol-5-yl-4-pyridin-2-yl-1H-imidazol-2-yl)benzamide co-treated with FGF2 protein] results in decreased expression of DDX20 protein (PMID 37664457)
- [LDN 193189 co-treated with 4-(5-benzo(1,3)dioxol-5-yl-4-pyridin-2-yl-1H-imidazol-2-yl)benzamide co-treated with FGF2 protein] results in decreased expression of DDX21 protein (PMID 37664457)
- [NOG protein co-treated with Phenylmercuric Acetate co-treated with dorsomorphin co-treated with 4-(5-benzo(1,3)dioxol-5-yl-4-pyridin-2-yl-1H-imidazol-2-yl)benzamide] results in decreased expression of DDX25 mRNA (PMID 27188386)
- [NOG protein co-treated with Valproic Acid co-treated with dorsomorphin co-treated with 4-(5-benzo(1,3)dioxol-5-yl-4-pyridin-2-yl-1H-imidazol-2-yl)benzamide] results in decreased expression of DDX25 mRNA (PMID 27188386)
- [LDN 193189 co-treated with 4-(5-benzo(1,3)dioxol-5-yl-4-pyridin-2-yl-1H-imidazol-2-yl)benzamide co-treated with FGF2 protein] results in decreased expression of DDX27 protein (PMID 37664457)
- [LDN 193189 co-treated with 4-(5-benzo(1,3)dioxol-5-yl-4-pyridin-2-yl-1H-imidazol-2-yl)benzamide co-treated with FGF2 protein] results in decreased expression of DDX39A protein (PMID 37664457)
- [NOG protein co-treated with trichostatin A co-treated with dorsomorphin co-treated with 4-(5-benzo(1,3)dioxol-5-yl-4-pyridin-2-yl-1H-imidazol-2-yl)benzamide] results in decreased expression of DDX39B mRNA (PMID 27188386)
- [NOG protein co-treated with trichostatin A co-treated with dorsomorphin co-treated with 4-(5-benzo(1,3)dioxol-5-yl-4-pyridin-2-yl-1H-imidazol-2-yl)benzamide] results in decreased expression of DDX3X mRNA (PMID 27188386)
- [LDN 193189 co-treated with 4-(5-benzo(1,3)dioxol-5-yl-4-pyridin-2-yl-1H-imidazol-2-yl)benzamide co-treated with FGF2 protein] results in decreased expression of DDX46 protein (PMID 37664457)
- [LDN 193189 co-treated with 4-(5-benzo(1,3)dioxol-5-yl-4-pyridin-2-yl-1H-imidazol-2-yl)benzamide co-treated with FGF2 protein] results in decreased expression of DDX47 protein (PMID 37664457)
- [NOG protein co-treated with Phenylmercuric Acetate co-treated with dorsomorphin co-treated with 4-(5-benzo(1,3)dioxol-5-yl-4-pyridin-2-yl-1H-imidazol-2-yl)benzamide] results in decreased expression of DDX5 mRNA (PMID 27188386)
- [NOG protein co-treated with Valproic Acid co-treated with dorsomorphin co-treated with 4-(5-benzo(1,3)dioxol-5-yl-4-pyridin-2-yl-1H-imidazol-2-yl)benzamide] results in decreased expression of DDX5 mRNA (PMID 27188386)
- [LDN 193189 co-treated with 4-(5-benzo(1,3)dioxol-5-yl-4-pyridin-2-yl-1H-imidazol-2-yl)benzamide co-treated with FGF2 protein] results in decreased expression of DDX54 protein (PMID 37664457)
- [NOG protein co-treated with trichostatin A co-treated with dorsomorphin co-treated with 4-(5-benzo(1,3)dioxol-5-yl-4-pyridin-2-yl-1H-imidazol-2-yl)benzamide] results in decreased expression of DDX6 mRNA (PMID 27188386)
- [NOG protein co-treated with Phenylmercuric Acetate co-treated with dorsomorphin co-treated with 4-(5-benzo(1,3)dioxol-5-yl-4-pyridin-2-yl-1H-imidazol-2-yl)benzamide] results in decreased expression of DDX60 mRNA (PMID 27188386)
- [LDN 193189 co-treated with 4-(5-benzo(1,3)dioxol-5-yl-4-pyridin-2-yl-1H-imidazol-2-yl)benzamide co-treated with FGF2 protein] results in increased expression of DECR1 protein (PMID 37664457)
- [NOG protein co-treated with trichostatin A co-treated with dorsomorphin co-treated with 4-(5-benzo(1,3)dioxol-5-yl-4-pyridin-2-yl-1H-imidazol-2-yl)benzamide] results in increased expression of DECR1 mRNA (PMID 27188386)
- [NOG protein co-treated with Valproic Acid co-treated with dorsomorphin co-treated with 4-(5-benzo(1,3)dioxol-5-yl-4-pyridin-2-yl-1H-imidazol-2-yl)benzamide] results in increased expression of DECR1 mRNA (PMID 27188386)
- [NOG protein co-treated with entinostat co-treated with dorsomorphin co-treated with 4-(5-benzo(1,3)dioxol-5-yl-4-pyridin-2-yl-1H-imidazol-2-yl)benzamide] results in increased expression of DEF6 mRNA (PMID 27188386)
- [NOG protein co-treated with Valproic Acid co-treated with dorsomorphin co-treated with 4-(5-benzo(1,3)dioxol-5-yl-4-pyridin-2-yl-1H-imidazol-2-yl)benzamide] results in increased expression of DEF6 mRNA (PMID 27188386)
- [NOG protein co-treated with Valproic Acid co-treated with dorsomorphin co-treated with 4-(5-benzo(1,3)dioxol-5-yl-4-pyridin-2-yl-1H-imidazol-2-yl)benzamide] results in decreased expression of DELE1 mRNA (PMID 27188386)
- [NOG protein co-treated with Phenylmercuric Acetate co-treated with dorsomorphin co-treated with 4-(5-benzo(1,3)dioxol-5-yl-4-pyridin-2-yl-1H-imidazol-2-yl)benzamide] results in decreased expression of DENND11 mRNA (PMID 27188386)
- [NOG protein co-treated with trichostatin A co-treated with dorsomorphin co-treated with 4-(5-benzo(1,3)dioxol-5-yl-4-pyridin-2-yl-1H-imidazol-2-yl)benzamide] results in decreased expression of DENND11 mRNA (PMID 27188386)
- [NOG protein co-treated with Valproic Acid co-treated with dorsomorphin co-treated with 4-(5-benzo(1,3)dioxol-5-yl-4-pyridin-2-yl-1H-imidazol-2-yl)benzamide] results in decreased expression of DENND11 mRNA (PMID 27188386)
- [NOG protein co-treated with belinostat co-treated with dorsomorphin co-treated with 4-(5-benzo(1,3)dioxol-5-yl-4-pyridin-2-yl-1H-imidazol-2-yl)benzamide] results in decreased expression of DENND1A mRNA (PMID 27188386)
- [NOG protein co-treated with entinostat co-treated with dorsomorphin co-treated with 4-(5-benzo(1,3)dioxol-5-yl-4-pyridin-2-yl-1H-imidazol-2-yl)benzamide] results in decreased expression of DENND1A mRNA (PMID 27188386)
- [NOG protein co-treated with Panobinostat co-treated with dorsomorphin co-treated with 4-(5-benzo(1,3)dioxol-5-yl-4-pyridin-2-yl-1H-imidazol-2-yl)benzamide] results in decreased expression of DENND1A mRNA (PMID 27188386)
- [NOG protein co-treated with Phenylmercuric Acetate co-treated with dorsomorphin co-treated with 4-(5-benzo(1,3)dioxol-5-yl-4-pyridin-2-yl-1H-imidazol-2-yl)benzamide] results in decreased expression of DENND1A mRNA (PMID 27188386)
- [NOG protein co-treated with trichostatin A co-treated with dorsomorphin co-treated with 4-(5-benzo(1,3)dioxol-5-yl-4-pyridin-2-yl-1H-imidazol-2-yl)benzamide] results in decreased expression of DENND1A mRNA (PMID 27188386)
- [NOG protein co-treated with Valproic Acid co-treated with dorsomorphin co-treated with 4-(5-benzo(1,3)dioxol-5-yl-4-pyridin-2-yl-1H-imidazol-2-yl)benzamide] results in decreased expression of DENND1A mRNA (PMID 27188386)
- [NOG protein co-treated with Vorinostat co-treated with dorsomorphin co-treated with 4-(5-benzo(1,3)dioxol-5-yl-4-pyridin-2-yl-1H-imidazol-2-yl)benzamide] results in decreased expression of DENND1A mRNA (PMID 27188386)
- [NOG protein co-treated with entinostat co-treated with dorsomorphin co-treated with 4-(5-benzo(1,3)dioxol-5-yl-4-pyridin-2-yl-1H-imidazol-2-yl)benzamide] results in decreased expression of DENND1B mRNA (PMID 27188386)
- [NOG protein co-treated with mercuric bromide co-treated with dorsomorphin co-treated with 4-(5-benzo(1,3)dioxol-5-yl-4-pyridin-2-yl-1H-imidazol-2-yl)benzamide] results in decreased expression of DENND1B mRNA (PMID 27188386)
- [NOG protein co-treated with methylmercuric chloride co-treated with dorsomorphin co-treated with 4-(5-benzo(1,3)dioxol-5-yl-4-pyridin-2-yl-1H-imidazol-2-yl)benzamide] results in decreased expression of DENND1B mRNA (PMID 27188386)
- [NOG protein co-treated with Panobinostat co-treated with dorsomorphin co-treated with 4-(5-benzo(1,3)dioxol-5-yl-4-pyridin-2-yl-1H-imidazol-2-yl)benzamide] results in decreased expression of DENND1B mRNA (PMID 27188386)
- [NOG protein co-treated with p-Chloromercuribenzoic Acid co-treated with dorsomorphin co-treated with 4-(5-benzo(1,3)dioxol-5-yl-4-pyridin-2-yl-1H-imidazol-2-yl)benzamide] results in decreased expression of DENND1B mRNA (PMID 27188386)
- [NOG protein co-treated with Phenylmercuric Acetate co-treated with dorsomorphin co-treated with 4-(5-benzo(1,3)dioxol-5-yl-4-pyridin-2-yl-1H-imidazol-2-yl)benzamide] results in decreased expression of DENND1B mRNA (PMID 27188386)
- [NOG protein co-treated with trichostatin A co-treated with dorsomorphin co-treated with 4-(5-benzo(1,3)dioxol-5-yl-4-pyridin-2-yl-1H-imidazol-2-yl)benzamide] results in decreased expression of DENND1B mRNA (PMID 27188386)
- [NOG protein co-treated with Valproic Acid co-treated with dorsomorphin co-treated with 4-(5-benzo(1,3)dioxol-5-yl-4-pyridin-2-yl-1H-imidazol-2-yl)benzamide] results in decreased expression of DENND1B mRNA (PMID 27188386)
- [NOG protein co-treated with entinostat co-treated with dorsomorphin co-treated with 4-(5-benzo(1,3)dioxol-5-yl-4-pyridin-2-yl-1H-imidazol-2-yl)benzamide] results in decreased expression of DENND2A mRNA (PMID 27188386)
- [NOG protein co-treated with Panobinostat co-treated with dorsomorphin co-treated with 4-(5-benzo(1,3)dioxol-5-yl-4-pyridin-2-yl-1H-imidazol-2-yl)benzamide] results in decreased expression of DENND2A mRNA (PMID 27188386)
- [NOG protein co-treated with trichostatin A co-treated with dorsomorphin co-treated with 4-(5-benzo(1,3)dioxol-5-yl-4-pyridin-2-yl-1H-imidazol-2-yl)benzamide] results in decreased expression of DENND2A mRNA (PMID 27188386)
- [NOG protein co-treated with Valproic Acid co-treated with dorsomorphin co-treated with 4-(5-benzo(1,3)dioxol-5-yl-4-pyridin-2-yl-1H-imidazol-2-yl)benzamide] results in decreased expression of DENND2A mRNA (PMID 27188386)
